Epithelial dysfunction in the elderly’s colon
Distribution and impact of p16INK4A+ senescent cells in elderly tissues: a focus on senescent immune cell and epithelial dysfunction. Soon Sang Park, et al. Exp Mol Med. 2024 Dec;56(12). PMC11671602, F8

A schematic image illustrating how senescent T cells can affect colonic epithelial function via the PARs signaling pathway

Text mining of the figure suggests these Homo sapiens genes: CD28, GZMA, MARK2, F2R, NR1I2, SLC52A2, PWAR1, F2RL1, SLC52A1, B3GAT1, CXCL8
